Artificial immune synapse with an introduced DNA-based mechanics-controlling module
Programmable DNA-Augmented Hydrogels for Controlled Activation of Human Lymphocytes. Alexander S. Zhovmer, et al. Nanomedicine. ;37:102442-102442. PMC8530550, F1

(A) T-cell’s cognate TCR-pMHC axis: (1) Human primary T cells engage with their cognate antigen peptides, exposed on antigen-presenting cells (APC) via TCR-decorated microvilli,. The antigen-engaged microvilli secure early cognate T-cell-APC interactions and facilitate the formation of the mature immune synapse. (2) TCR-pMHC interactions within the IS form a 13 nm-long molecular axis between APC and T-cell surfaces. (3) T-cell cytoskeletal centripetal flow and actomyosin contractility within the IS exert shear stresses onto the TCR that results in the mechanical 3D force momentum (torque) and bending of the TCR-pMHC axis. 3D force momentum (torque), along with the shear and possibly other forces, facilitate the mechanosensory activation of the TCR downstream signaling via the Nck-Lck-Zap70 pathway. Note that the interaction energy between T-cell and antigen is modulated by the „catch-bond’ mechanism within the TCR-pMHC axis in addition to TCR downstream mechanosensing signaling. (B) CD3ε TCR complex subunit is a relay for the mechanical forces from the extracellular TCR-pMHC axis to the intracellular TCR signaling apparatus. Bypassing the „catch-bond’-modulated variability within the TCR-pMHC axis via the CD3ε subunit targeted by the OKT3 mAb allows for standardized studying of the TCR’s downstream torque mechanosensing. Note the introduction of the additional controlling module as the bundled dsDNA between the elastic polyacrylamide gel surface and the TCR complex.

Text mining of the figure suggests these Homo sapiens genes: LCK, ZAP70, APC, SAMD9L
Text mining of the figure suggests these Mus musculus genes: Lck, Zap70, Apc
